Possible Homo sapiens genes, matched automatically to the figure's text: BEST1, MAPK1, MAPK3, MAPK11, MAPK12, MAPK13, MAPK14, MAPK8, MAPK9, MAPK10, IRS1, PIK3CA, PIK3CB, PIK3CD, PIK3CG, PIK3R3, PIK3R4, PIK3R5, PIK3R6, PIK3R1, PIK3R2, SLC2A4

Caption: Schemata of mechanisms underlying the prevention of diabetes development by inhibition of the renin–angiotensin system (RAS). Hypertension (HTN) and cardiovascular (CV) risk factors are commonly associated with activation of the RAS. Activation of angiotensin II produces the following biological effects: 1) inhibition of insulin activation of the phosphatidylinositol 3-kinase (PI3K) signaling pathway; 2) inhibition of pre-adipocyte differentiation into mature adipocytes, leading to reduction in secretion of adiponectin and increase in inflammatory cytokine production; 3) increased reactive oxygen species (ROS) production, resulting in islet structural damage and β-cell dysfunction; 4) activation of the mitogen-activated protein kinase (MAPK) pathway, leading to vascular remodeling and promotion of CV disease. All of these biological effects cause impairment of glucose metabolism and insulin resistance, thus contributing to the development of diabetes. Inhibition of RAS by either angiotensin converting enzyme inhibitors (ACEI) or angiotensin II type 1 receptor blockers (ARB) prevents these detrimental effects of angiotensin II on glucose metabolism and insulin resistance, therefore potentially reducing the development of diabetes and cardiovascular complications.Abbreviation: IRS1, insulin receptor substrate-1.
Paper: Prevention of diabetes in hypertensive patients: Results and implications from the VALUE trial. Ming-Sheng Zhou, et al. Vasc Health Risk Manag. 2009;5:361-368. PMC2686254, F1
Pathway figure: Schemata of mechanisms underlying the prevention of diabetes development by inhibition of the renin–angiotensin system (RAS)
